Pathway figure: Proposed model
Paper: The mitochondrial inner membrane protein MPV17 prevents uracil accumulation in mitochondrial DNA. Judith R. Alonzo, et al. J Biol Chem. 2018 Dec 28;293(52):20285-20294. PMC6311524, Figure 7
Text mining of the figure suggests these Homo sapiens genes: UEVLD, MPV17, SLC25A36, SLC25A33

Caption: Proposed model. Three primary sources of the mitochondrial dTMP pool are shown. Red, source 1: salvage dTMP synthesis using dT from cytosolic and mitochondrial pools. Salvage synthesis of dTMP is independent of folate status; it relies on TK2 activity to convert dT to dTMP. Mitochondrial pyrimidine nucleotide transporter PNC1 facilitates the import of dT from cytosolic pools. Blue, source 2: de novo dTMP synthesis using dUMP from mitochondrial and cytosolic pools. Cytosolic dUMP is imported into the mitochondria via PNC2, where it participates in folate-dependent de novo dTMP biosynthesis. Purple, source 3: transport dTMP from cytosolic pools, to be incorporated into the mitochondrial dTMP pool. dTMP synthesized in the cytosol via the salvage pathway or de novo pathway is imported into the mitochondria to help sustain mtDNA synthesis; the mitochondrial import of synthesized dTMP is perturbed under MPV17-deficient conditions.
